Ortholog: thrombospondin type-1 domain-containing protein 1
KEGG ortholog K24433
Symbol: THSD1

## Diseases
* Lymphatic malformation (H00535)

## Functional classification
* KEGG Orthology (KO) > Brite Hierarchies > Protein families: signaling and cellular processes > Domain-containing proteins not elsewhere classified
* Domain-containing proteins not elsewhere classified > Thrombospondin domain-containing proteins > Other thrombospondin domain-containing proteins

## Genes in model organisms
* Homo sapiens (human): THSD1
* Mus musculus (house mouse): Thsd1
* Rattus norvegicus (rat): Thsd1
* Danio rerio (zebrafish): thsd1

## References
* Hofsteenge J et al. C-mannosylation and O-fucosylation of the thrombospondin type 1 module. J Biol Chem 276:6485-98 (2001) doi:10.1074/jbc.M008073200
